Organism: Mus musculus
Assembly: Heterodimer

Components:
Lef1 (Lymphoid enhancer-binding factor 1, UniProt P27782), 1 copy
Ctnnb1 (Catenin beta-1, UniProt Q02248), 1 copy

PDB structures: 3ouw, 3oux
Evidence: physical interaction evidence used in manual assertion (ECO:0000353)
References: PMID 22111711, PMID 11212302, PMID 21075118, PMID 17113388, PMID 16936075

Complex: beta1-catenin - LEF1 complex
Complex Portal accession: CPX-318

Transcription factor complex that activates Wnt responsive genes. Binds DNA in a sequence-specific manner. Repressed by TLE1 (Q62440), TLE2 (Q9WVB2), TLE3 (Q08122) and TLE4 (Q62441).

Properties: The β-catenin armadillo domain which contains 12 armadillo repeats interacts with the n-terminal Ctnnb1-binding domain of Lef-1. Only repeats 11 and 12 and the c-terminus are required for transcriptional activation. Lef-1 is phosphorylated on Ser40 by the casein kinase II (CK2) complex. Although located in the binding interface of the complex the phosphorylated residue(s) are not directly part of the interaction with beta catenin but may be crucial for the release of TLE repressor proteins and therefore act as an indicator of activation.

Gene Ontology: RNA polymerase II regulatory region sequence-specific DNA binding (GO:0000977); RNA polymerase II transcription factor complex (GO:0090575); canonical Wnt signaling pathway (GO:0060070); transcriptional activator activity, RNA polymerase II transcription regulatory region sequence-specific binding (GO:0001228); positive regulation of transcription from RNA polymerase II promoter (GO:0045944); positive regulation of cell differentiation (GO:0045597); regulation of neurogenesis (GO:0050767); nucleus (GO:0005634)